Organism: Staphylococcus aureus (strain JH9)

Sub-pathway: 1,4-dihydroxy-2-naphthoate from chorismate
Step 2 of 7: 2-succinyl-5-enolpyruvyl-6-hydroxy-3-cyclohexene-1-carboxylate synthase, gene menD (SaurJH9_1102), UniProt A5IRS9, EC 2.2.1.9
  isochorismate + 2-oxoglutarate + H(+) = 5-enolpyruvoyl-6-hydroxy-2-succinyl-cyclohex-3-ene-1-carboxylate + CO2 [RHEA:25593]
  Cofactors: Mg(2+), Mn(2+), thiamine diphosphate
  Function: Catalyzes the thiamine diphosphate-dependent decarboxylation of 2-oxoglutarate and the subsequent addition of the resulting succinic semialdehyde-thiamine pyrophosphate anion to isochorismate to yield 2-succinyl-5-enolpyruvyl-6-hydroxy-3-cyclohexene-1-carboxylate (SEPHCHC).
  Evidence for the pathway: by sequence model
Step 5 of 7: 2-succinylbenzoate--CoA ligase, gene menE (SaurJH9_1847), UniProt A5ITW2, EC 6.2.1.26
  2-succinylbenzoate + ATP + CoA = 2-succinylbenzoyl-CoA + AMP + diphosphate [RHEA:17009]
  Function: Converts 2-succinylbenzoate (OSB) to 2-succinylbenzoyl-CoA (OSB-CoA).
  Evidence for the pathway: by sequence model

Pathway: 1,4-dihydroxy-2-naphthoate biosynthesis (quinol/quinone metabolism) in Staphylococcus aureus (strain JH9).
